Automatic matches of the figure's words to Homo sapiens gene names (unchecked): NAPA, POR, HYD2, MTR

Caption: Metabolic reconstruction of core pathways for putatively representative carbon-fixing MAGs. a The sulfur-oxidizing Gamma- and Alphaproteobacteria with the CBB cycle. b The sulfur-oxidizing Campylobacteria with the rTCA cycle. c Dissimilatory sulfate reduction form Chloroflexota, Desulfobacterota, and Nitrospirota with the WL pathway. d Methanogenic archaea from Methanosarcinia, Methanomicrobia, Syntropharchaeia, and Thermoplasmatota with the WL pathway. Red font indicates that not all MAGs retrieved include the gene (numbers of MAGs with the corresponding gene indicated in parentheses). Comprehensive enzyme annotations are meticulously provided in Table S5 and S6
Paper: Phylogenetically and metabolically diverse active carbon-fixing microbes reside in mangrove sediments. Shasha Wang, et al. Microbiome. 2025;13(NA). PMC12400630, F6
Pathway figure: Metabolic reconstruction of core pathways for putatively representative carbon-fixing MAGs
